flagellar basal-body rod modification protein FlgD
KEGG ortholog K02389
Symbol: flgD

Pathways:
  Flagellar assembly (map02040)

Functional classification:
  KEGG Orthology (KO) > Brite Hierarchies > Protein families: signaling and cellular processes > Bacterial motility proteins
  Bacterial motility proteins > Flagellar system > Flagellar assembly proteins > Rod and hook

Genes in model organisms:
  Escherichia coli K-12 MG1655: flgD
  Bacillus subtilis subsp. subtilis 168: flgD
  Pseudomonas aeruginosa PAO1: flgD

Cross-references:
  COG: COG1843

References:
  Elhadad D et al. Flagellin Is Required for Host Cell Invasion and Normal Salmonella Pathogenicity Island 1 Expression by Salmonella enterica Serovar Paratyphi A. Infect Immun 83:3355-68 (2015) doi:10.1128/IAI.00468-15
